Causal activity model. Organism: Mus musculus.

Other statements:
- Rtn1 (located in dendrite (part of Purkinje cell; part of cerebellum)) [direct assay: PMID 28733667]
- Rtn1 (located in neuronal cell body (part of cerebellum)) [direct assay: PMID 28733667]
- Rtn1 (located in neuronal cell body (part of cerebral cortex)) [direct assay: PMID 28733667]
- Rtn1 (located in neuronal cell body (part of hippocampus)) [direct assay: PMID 28733667]

Gene products: Rtn1

Model: Rtn1 Mmus localization